MNXR188054: reaction in the MetaNetX namespace

Reaction: tabtoxinine beta-lactam = (S)-2,3,4,5-tetrahydrodipicolinate
Not balanced or not checked.

The same reaction in each source database:
- MetaCyc RXN-19260: (S)-2,3,4,5-tetrahydrodipicolinate => tabtoxinine-beta-lactam
- ModelSEED rxn48531: tetrahydrodipicolinate = tabtoxinine-beta-lactam
